furcatin degradation

Source: MetaCyc pathway diagram

Identifier: PWY-7113

Processes:
1. furcatin + H2O => chavicol + β-D-apiofuranosyl-(1->6)-D-glucose
   catalysed by: furcatin hydrolase [chloroplast] (inhibited by Hg2+ [chloroplast], phenylmercuric chloride [chloroplast], Ag2+ [chloroplast], Cu2+ [chloroplast])
